NOP56: innate immunity interactions
Curated in InnateDB. Organism: Homo sapiens.

- EEB physically associates with NOP56 (physical association). anti bait coimmunoprecipitation, epithelial cell, prostate gland, PMID 24457600